MNXR183228: reaction in the MetaNetX namespace

Reaction: alpha-D-GlcNAc6S-(1->4)-D-GlcA + D-glucuronate + H(+) = beta-D-GlcA-(1->4)-alpha-D-GlcNAc6S-(1->4)-D-GlcA + H2O
Mass and charge balanced.
Compounds:
- alpha-D-GlcNAc6S-(1->4)-D-GlcA (MNXM102521; chebi:65142), C14H23NO15S, charge 0, SMILES CC(=O)N[C@H]1[C@@H](O[C@H]2[C@H](O)[C@@H](O)C(O)O[C@@H]2C(=O)O)O[C@H](COS(=O)(=O)O)[C@@H](O)[C@@H]1O
- D-glucuronate (MNXM1105765; chebi:58720), C6H9O7, charge -1, SMILES O=C([O-])[C@H]1OC(O)[C@H](O)[C@@H](O)[C@@H]1O
- H(+) (MNXM1; mnx:PROTON), H, charge 1, SMILES [H+]
- beta-D-GlcA-(1->4)-alpha-D-GlcNAc6S-(1->4)-D-GlcA (MNXM103136; chebi:65144), C20H31NO21S, charge 0, SMILES CC(=O)N[C@H]1[C@@H](O[C@H]2[C@H](O)[C@@H](O)C(O)O[C@@H]2C(=O)O)O[C@H](COS(=O)(=O)O)[C@@H](O[C@@H]2O[C@H](C(=O)O)[C@@H](O)[C@H](O)[C@H]2O)[C@@H]1O
- H2O (WATER; mnx:WATER), H2O, charge 0, SMILES [H]O[H]

The same reaction in each source database:
- ModelSEED rxn39872: H2O + (GlcA)2(GlcNAc)1(S)1 = Glucuronate + (GlcA)1(GlcNAc)1(S)1
